# hsa-miR-766-3p

Organism: Homo sapiens
Source: miRTarBase
Content: experimentally tested microRNA to target interactions; genes are those of the organism named

Repressed targets with strong evidence (4):
- BAX (BCL2 associated X, apoptosis regulator): Flow, Luciferase reporter assay, Microarray, qRT-PCR, Western blot (site ugccuucugcccucccuggagc); PMID 24356076
- BCL9L (BCL9 like): Luciferase reporter assay, Western blotting, Immunohistochemistry (IHC), Immunofluorescence, qRT-PCR; PMID 33117820
- HOXA13 (homeobox A13): Luciferase reporter assay, Western blotting, Microarray, qRT-PCR; PMID 32589328
- MAPT (microtubule associated protein tau): Microarray, qRT-PCR, Western blotting (site GCCACGUGCUGGAGAGUAGACAUCCCCUC, GUUCUGCUGGAGCAGCUGAACAUAUACAUA); PMID 31496800

Tested and not found to be a functional target (1):
- HNF4A (hepatocyte nuclear factor 4 alpha): Luciferase reporter assay; PMID 22232426

Weak evidence from CLASH, PMID 23622248 (51):
AARS1, ANAPC7, ANKRD52, ARFGEF2, ATXN7L3, BDH2, BICD2, CBX7, CDK4, CHPF2, CNOT1, DNMBP, EZH1, GAPDH, GATAD2B, GTF2E2, HYOU1, ICOSLG, KAT5, KMT2D, KPNB1, LAMTOR4, LDHB, MAPK1, MED24,
MPZL1, MT-CO1, NBPF15, NOL11, NOMO3, NUDT3, NUP205, PARD3, PFN1, PKM, PPIE, PPP1R13B, RPL27, RPL28, RPL35A, RPL37A, RPLP2, RPS9, SCRIB, SLC25A12, SMUG1, TERF2, TMEM120B, WDR45B, XRCC6,
ZNF48

Weak evidence from HITS-CLIP, PMID 19536157 (44):
AGPAT4 BTBD9 BTN3A2 C8A CRCP DAO ELP2 FAM131B GPR132 HRNR KLK2 METTL15 MGAT5 MRGPRF MRPS16 MTRF1L MVK MYO5C NUDT16 PPARGC1B RAB40A RAPGEF6 RNF125 SH3D19 SHE
SHROOM3 SLC16A5 SNAP25 SNRPD3 SOCS6 SREK1 SSTR3 STK24 TERF1 TGFBI TMEM151B TTLL11 UBL4A USF3 VHLL VMP1 WNK2 WWC2 ZNF394

Weak evidence from HITS-CLIP, PMID 23313552 (65):
CCDC80, DDX19B, TK1, CFAP97D1, C3orf70, CDC73, ZNF101, AFF3, EXOSC2, FAM234B, PPIL4, PDK3, GTF3C4, TUFT1, HERPUD2, IRGQ, LYZ, CENPL, NLRP9, RPS19, TVP23C, RBM12B, ATG9A, ALDH1B1, PPIL6,
MCTS1, TIPIN, STK4, CHST6, ZNF749, MCF2L2, SLC35A3, DNA2, UBXN2A, ZNF383, ZNF594, IRAK1BP1, C5AR2, TNFRSF13C, LAX1, CHRFAM7A, PLXNA3, RPS21, TMEM184C, TBXA2R, ATL2, AGMAT, ZNF682, ITPRIPL2, DAND5,
DOCK7, SIX4, TPGS1, GINM1, HMX3, SCARF1, H2AC11, MRPS21, NARF, SGTB, FAHD1, ZYG11A, HPSE, RBM23, GLG1

Weak evidence from HITS-CLIP, PMID 23706177 (20):
A1BG, CA5B, DNAJC28, EIF4EBP1, LIX1L, MDM2, MED28, MIGA1, NF2, PRXL2C, PSMD9, RBM28, RPL12, SLC33A1, SUSD5, TIMM10B, TMCO1, TRMO, XIAP, ZNF292

Weak evidence from HITS-CLIP, PMID 23824327 (139):
ACOT2 CHAF1B ACACB DEFB105B LRRC47 H2BC15 SIGLEC9 MEI1 NIBAN1 SLC35E2A ANKRD42 RAB19 ORAI2 AVPR1A SH2B3 ANKFY1 XKR4 KLLN ENTPD1 PHF3 ACAP2 REEP3 ZNF234 FUT1 TRIM16L
OR51E2 VGLL3 ZNF556 RPL27A RSRC1 ALG9 HAUS3 ELOVL6 CCT4 RSF1 NEK9 LIN9 SEC63 NOL9 FUS PTCHD3 SLC16A4 INKA2 ZBTB8B UTP4 TREM1 TACO1 HYCC2 ZDHHC24 TMED4
HACE1 BBS5 NUP42 MBD3 PDCL3 GPR75 NRXN3 ZBTB8A ABHD17B POFUT2 VEGFC TIMM29 MYLK3 DNAL1 SNRNP48 ATAT1 TRAPPC2 TMEM65 MCMDC2 TIGAR DTX3L RAPGEF1 ZNF652 ACTR1A H2AC12
SF3A1 POLA2 RAD51 SPATA13 POFUT4 KNSTRN AGTRAP EHD4 ZC3H12B POLQ CRKL SLC11A2 TAF13 SRPX2 CREG2 TMEM145 USP1 MMAB SC5D HSD17B12 OLFML2A RBM22 EIF4EBP2 RNASEH2B GOSR1
EPB41 NDUFC2 CASS4 CHEK1 CFAP263 CYP1A2 NOL10 SIX3 ATG2A NDUFB5 POU2F3 TIMELESS COX18 CDC14B CD209 CASTOR2 METTL8 TTC39A DEFB105A ALG14 OTUD7B AHSA2P TBC1D15 SLFN12L TBC1D24
LRTOMT CCNG1 S1PR2 GK5 ABCF3 RNF115 ZNF610 KDM5B GSTO2 CLPB RRAGC KLHDC8A SLC25A16 CLMP

Weak evidence from HITS-CLIP, PMID 24906430 (7):
ANGPT4, GMPR, LANCL3, REXO2, SPRYD4, TANGO2, ZNF543

Weak evidence from HITS-CLIP, PMID 27418678 (12):
TRMT2B ABCB7 HSBP1 OR7D2 SSBP2 UBC SFN ZNF730 COX6B1 KLHL11 CELF5 OTULIN

Weak evidence from HITS-CLIP, PMID 28735896 (2):
APOM, TMCC2

Weak evidence from PAR-CLIP, PMID 20371350 (22):
PCARE, PIM3, PRKD1, RADIL, RPS26, TET3, TNRC6C, ZFP69B, ZNF107, ZNF215, ZNF254, ZNF277, ZNF286A, ZNF286B, ZNF431, ZNF468, ZNF480, ZNF584, ZNF611, ZNF675, ZNF791, ZNF846

Weak evidence from PAR-CLIP, PMID 21572407 (60):
- AEN (apoptosis enhancing nuclease)
- AGBL5 (AGBL carboxypeptidase 5)
- APOC3 (apolipoprotein C3)
- ARHGAP11A (Rho GTPase activating protein 11A)
- ATP8B3 (ATPase phospholipid transporting 8B3)
- C3 (complement C3)
- CEP104 (centrosomal protein 104)
- DNAH10OS (dynein axonemal heavy chain 10 opposite strand)
- EMC1 (ER membrane protein complex subunit 1)
- ERCC1 (ERCC excision repair 1, endonuclease non-catalytic subunit)
- GABPB1 (GA binding protein transcription factor subunit beta 1)
- GTF2B (general transcription factor IIB)
- HS3ST1 (heparan sulfate-glucosamine 3-sulfotransferase 1)
- IKZF3 (IKAROS family zinc finger 3)
- KLHL27 (kelch like family member 27)
- LETM1 (leucine zipper and EF-hand containing transmembrane protein 1)
- LIMD1 (LIM domain containing 1)
- MRPS10 (mitochondrial ribosomal protein S10)
- NPY4R (neuropeptide Y receptor Y4)
- ORC1 (origin recognition complex subunit 1)
- PAICS (phosphoribosylaminoimidazole carboxylase and phosphoribosylaminoimidazolesuccinocarboxamide synthase)
- PDE12 (phosphodiesterase 12)
- PIGR (polymeric immunoglobulin receptor)
- POLR3K (RNA polymerase III subunit K)
- PON1 (paraoxonase 1)
- PRRG4 (proline rich and Gla domain 4)
- PTGR3 (prostaglandin reductase 3)
- PTK6 (protein tyrosine kinase 6)
- RAB3D (RAB3D, member RAS oncogene family)
- RPS15A (ribosomal protein S15a)
- SERPING1 (serpin family G member 1)
- SLC24A4 (solute carrier family 24 member 4)
- SLC35E1 (solute carrier family 35 member E1)
- SLC71A3P (solute carrier family 71 member 3, pseudogene)
- SMARCA5 (SNF2 related chromatin remodeling ATPase 5)
- SMU1 (SMU1 DNA replication regulator and spliceosomal factor)
- SSH2 (slingshot protein phosphatase 2)
- SSH3 (slingshot protein phosphatase 3)
- SSTR2 (somatostatin receptor 2)
- SYNJ2BP (synaptojanin 2 binding protein)
- TAF11 (TATA-box binding protein associated factor 11)
- TBCCD1 (TBCC domain containing 1)
- TFDP2 (transcription factor Dp-2)
- TIMM8A (translocase of inner mitochondrial membrane 8A)
- TOR1AIP1 (torsin 1A interacting protein 1)
- UTP6 (UTP6 small subunit processome component)
- VWA7 (von Willebrand factor A domain containing 7)
- WDR12 (WD repeat domain 12)
- WDR13 (WD repeat domain 13)
- XRCC2 (X-ray repair cross complementing 2)
- ZBTB44 (zinc finger and BTB domain containing 44)
- ZNF117 (zinc finger protein 117)
- ZNF331 (zinc finger protein 331)
- ZNF417 (zinc finger protein 417)
- ZNF43 (zinc finger protein 43)
- ZNF460 (zinc finger protein 460)
- ZNF667 (zinc finger protein 667)
- ZNF695 (zinc finger protein 695)
- ZNF75A (zinc finger protein 75A)
- ZNF766 (zinc finger protein 766)

Weak evidence from PAR-CLIP, PMID 22012620 (11):
- APOBEC3D (apolipoprotein B mRNA editing enzyme catalytic subunit 3D)
- B3GAT2 (beta-1,3-glucuronyltransferase 2)
- GJD2 (gap junction protein delta 2)
- H1-0 (H1.0 linker histone)
- KIFC1 (kinesin family member C1)
- MID1 (midline 1)
- N4BP1 (NEDD4 binding protein 1)
- PRMT7 (protein arginine methyltransferase 7)
- TMEM74B (transmembrane protein 74B)
- ZNF100 (zinc finger protein 100)
- ZNF678 (zinc finger protein 678)

Weak evidence from PAR-CLIP, PMID 22291592 (5):
- EBI3 (Epstein-Barr virus induced 3)
- KIAA1671 (KIAA1671)
- SLC12A7 (solute carrier family 12 member 7)
- SOWAHA (sosondowah ankyrin repeat domain family member A)
- TXNDC16 (thioredoxin domain containing 16)

Weak evidence from PAR-CLIP, PMID 23446348 (18):
- ABCC5 (ATP binding cassette subfamily C member 5)
- AP3S2 (adaptor related protein complex 3 subunit sigma 2)
- ARPIN-AP3S2 (ARPIN-AP3S2 readthrough)
- CRLF3 (cytokine receptor like factor 3)
- DMKN (dermokine)
- HES7 (hes family bHLH transcription factor 7)
- MAGI3 (membrane associated guanylate kinase, WW and PDZ domain containing 3)
- PEX13 (peroxisomal biogenesis factor 13)
- STAMBPL1 (STAM binding protein like 1)
- TFPI (tissue factor pathway inhibitor)
- UGDH (UDP-glucose 6-dehydrogenase)
- ZNF138 (zinc finger protein 138)
- ZNF440 (zinc finger protein 440)
- ZNF701 (zinc finger protein 701)
- ZNF732 (zinc finger protein 732)
- ZNF772 (zinc finger protein 772)
- ZNF83 (zinc finger protein 83)
- ZNF90 (zinc finger protein 90)

Weak evidence from PAR-CLIP, PMID 23592263 (21):
NUFIP2, NCBP3, RTL8C, LYRM4, AVL9, FAM217B, GPAT4, MAFK, PLAGL2, PTCD3, STMP1, BMP3, RILPL1, RARA, ID3, RER1, TMEM239, S1PR3, SLC9A7, TXNDC5, NR1D2

Weak evidence from PAR-CLIP, PMID 23708386 (2):
RELT PAQR7

Weak evidence from PAR-CLIP, PMID 24398324 (2):
ZNF669, VAV3

Weak evidence from PAR-CLIP, PMID 26701625 (26):
- AMD1 (adenosylmethionine decarboxylase 1)
- CBS (cystathionine beta-synthase)
- CCNB1 (cyclin B1)
- CHST1 (carbohydrate sulfotransferase 1)
- EEF2 (eukaryotic translation elongation factor 2)
- ENPP1 (ectonucleotide pyrophosphatase/phosphodiesterase 1)
- FBRS (fibrosin)
- FZR1 (fizzy and cell division cycle 20 related 1)
- GATAD2A (GATA zinc finger domain containing 2A)
- GM2A (ganglioside GM2 activator)
- METTL2B (methyltransferase 2B, tRNA N3-cytidine)
- MSN (moesin)
- MTX3 (metaxin 3)
- ODAPH (odontogenesis associated phosphoprotein)
- PCNP (PEST proteolytic signal containing nuclear protein)
- POLE (DNA polymerase epsilon, catalytic subunit)
- PSMG4 (proteasome assembly chaperone 4)
- RGP1 (RGP1 partner of RAB6A GEF complex)
- SEPHS1 (selenophosphate synthetase 1)
- SRSF1 (serine and arginine rich splicing factor 1)
- THSD4 (thrombospondin type 1 domain containing 4)
- TIRAP (TIR domain containing adaptor protein)
- TRAF7 (TNF receptor associated factor 7)
- UBALD2 (UBA like domain containing 2)
- ZNF317 (zinc finger protein 317)
- ZNF835 (zinc finger protein 835)

Weak evidence from PAR-CLIP, PMID 27292025 (99):
- AQP6 (aquaporin 6)
- ARL10 (ARF like GTPase 10)
- ARL5A (ARF like GTPase 5A)
- ARSL (arylsulfatase L)
- BROX (BRO1 domain and CAAX motif containing)
- BTLA (B and T lymphocyte associated)
- C6orf141 (chromosome 6 open reading frame 141)
- CAD (carbamoyl-phosphate synthetase 2, aspartate transcarbamylase, and dihydroorotase)
- CARD6 (caspase recruitment domain family member 6)
- CCDC8 (coiled-coil domain containing 8 subunit of 3M complex)
- CCL16 (C-C motif chemokine ligand 16)
- CCSER2 (coiled-coil serine rich protein 2)
- CDCP1 (CUB domain containing protein 1)
- CYP4F3 (cytochrome P450 family 4 subfamily F member 3)
- DAD1 (defender against cell death 1)
- DDX52 (DExD-box helicase 52)
- DFFB (DNA fragmentation factor subunit beta)
- DSEL (dermatan sulfate epimerase like)
- EEF2K (eukaryotic elongation factor 2 kinase)
- EIF5A2 (eukaryotic translation initiation factor 5A2)
- ELAPOR1 (endosome-lysosome associated apoptosis and autophagy regulator 1)
- EVC (EvC ciliary complex subunit 1)
- FAM117B (family with sequence similarity 117 member B)
- FBXO47 (F-box protein 47)
- FCRL2 (Fc receptor like 2)
- FHL2 (four and a half LIM domains 2)
- FOXJ3 (forkhead box J3)
- FOXL2NB (FOXL2 neighbor)
- GABPB2 (GA binding protein transcription factor subunit beta 2)
- GAN (gigaxonin)
- GJC1 (gap junction protein gamma 1)
- GLB1L3 (galactosidase beta 1 like 3)
- HACD2 (3-hydroxyacyl-CoA dehydratase 2)
- HERPUD1 (homocysteine inducible ER protein with ubiquitin like domain 1)
- HTR5A-AS1 (HTR5A antisense RNA 1)
- IFT54 (intraflagellar transport 54)
- IL17RB (interleukin 17 receptor B)
- IMP4 (IMP U3 small nucleolar ribonucleoprotein 4)
- IMPACT (impact RWD domain protein)
- IRAK2 (interleukin 1 receptor associated kinase 2)
- KIAA1755 (KIAA1755)
- KIF5B (kinesin family member 5B)
- KLF10 (KLF transcription factor 10)
- LAMC3 (laminin subunit gamma 3)
- LPIN3 (lipin 3)
- MARCHF6 (membrane associated ring-CH-type finger 6)
- ME2 (malic enzyme 2)
- MED29 (mediator complex subunit 29)
- MPZL3 (myelin protein zero like 3)
- MRM3 (mitochondrial rRNA methyltransferase 3)
- MSMO1 (methylsterol monooxygenase 1)
- MTHFD1 (methylenetetrahydrofolate dehydrogenase, cyclohydrolase and formyltetrahydrofolate synthetase 1)
- MYDGF (myeloid derived growth factor)
- NME1-NME2 (NME1-NME2 readthrough)
- NR2F6 (nuclear receptor subfamily 2 group F member 6)
- OCIAD2 (OCIA domain containing 2)
- ORC6 (origin recognition complex subunit 6)
- PAPLN (papilin, proteoglycan like sulfated glycoprotein)
- PCBD2 (pterin-4 alpha-carbinolamine dehydratase 2)
- PDF (peptide deformylase, mitochondrial)
- PLEKHG2 (pleckstrin homology and RhoGEF domain containing G2)
- PPM1K (protein phosphatase, Mg2+/Mn2+ dependent 1K)
- PRND (prion like protein doppel)
- QPCT (glutaminyl-peptide cyclotransferase)
- QPCTL (glutaminyl-peptide cyclotransferase like)
- RAB22A (RAB22A, member RAS oncogene family)
- RASSF9 (Ras association domain family member 9)
- RBM43 (RNA binding motif protein 43)
- RETREG3 (reticulophagy regulator family member 3)
- RHNO1 (RAD9-HUS1-RAD1 interacting nuclear orphan 1)
- RHPN2 (rhophilin Rho GTPase binding protein 2)
- RPL23 (ribosomal protein L23)
- RPL7L1 (ribosomal protein L7 like 1)
- SACK1F (scaffolding CK1 anchoring protein F)
- SALL4 (spalt like transcription factor 4)
- SASH1 (SAM and SH3 domain containing 1)
- SHOC2 (SHOC2 leucine rich repeat scaffold protein)
- SLC30A4 (solute carrier family 30 member 4)
- SMTNL2 (smoothelin like 2)
- SPNS3 (SPNS lysolipid transporter 3, sphingosine-1-phosphate (putative))
- SRSF7 (serine and arginine rich splicing factor 7)
- STEAP2 (STEAP2 metalloreductase)
- STK32A (serine/threonine kinase 32A)
- SUSD1 (sushi domain containing 1)
- TATDN3 (TatD DNase domain containing 3)
- THOC5 (THO complex subunit 5)
- TLCD2 (TLC domain containing 2)
- TMEM170A (transmembrane protein 170A)
- TNPO1 (transportin 1)
- TRPV1 (transient receptor potential cation channel subfamily V member 1)
- TSPEAR-AS2 (TSPEAR antisense RNA 2)
- VHL (von Hippel-Lindau tumor suppressor)
- VPS53 (VPS53 subunit of GARP complex)
- WT1 (WT1 transcription factor)
- ZNF157 (zinc finger protein 157)
- ZNF555 (zinc finger protein 555)
- ZNF585A (zinc finger protein 585A)
- ZNF641 (zinc finger protein 641)
- ZNF716 (zinc finger protein 716)
